# Vasopressin V2 receptor bound to G protein complex

Organism: Homo sapiens
Cofactors: Guanosine diphosphate

## Reactions it takes part in
Vasopressin V2 receptor bound to G protein complex + Guanosine triphosphate => Vasopressin V2 receptor + Guanine nucleotide-binding protein alpha + Guanine nucleotide-binding protein gamma-beta + Guanosine diphosphate

## Subunits
Vasopressin V2 receptor (AVPR2, UniProt P30518). Receptor for arginine vasopressin. The activity of this receptor is mediated by G proteins which activate adenylate cyclase
Guanine nucleotide-binding protein G(I)/G(S)/G(O) subunit gamma-12 (GNG12, UniProt Q9UBI6). Guanine nucleotide-binding proteins (G proteins) are involved as a modulator or transducer in various transmembrane signaling systems. The beta and gamma chains are required for the GTPase activity, for replacement of GDP by GTP, and for G protein- effector interaction
Guanine nucleotide-binding protein G(s) subunit alpha isoforms short (GNAS, UniProt P63092). Guanine nucleotide-binding proteins (G proteins) are involved as modulators or transducers in various transmembrane signaling systems. The G(s) protein is involved in hormonal regulation of adenylate cyclase:it activates the cyclase in response to beta-adrenergic stimuli
Guanine nucleotide-binding protein G(I)/G(S)/G(T) subunit beta-1 (GNB1, UniProt P62873). Guanine nucleotide-binding proteins (G proteins) are involved as a modulator or transducer in various transmembrane signaling systems. The beta and gamma chains are required for the GTPase activity, for replacement of GDP by GTP, and for G protein-effector interaction.